LexA regulon
Shewanella sp ANA-3, RegPrecise 3

Biological process: SOS response
Effector: DNA damage
Regulator family: LexA
Regulator locus tag: Shewana3_3989
Regulog: LexA - Shewanellaceae
Regulator type: Transcription factor
Regulation mode: repressor
Size: 17 genes in 10 operons
Method: comparative genomics reconstruction; positions are relative to the first gene's start codon

Regulated operons:
- recA-recX. Site: TACTGTATGATTGTACAGTA at -128 (score 5.6). Genes: recA (Shewana3_1126): Recombinase A; recX (Shewana3_1127): Regulatory protein RecX.
- lexA-sulA. Sites: TACTGTATATACTAACAGTA at -45 (score 5.9); AACTGTATAGAAAAACAGGA at -26 (score 5). Genes: lexA (Shewana3_3989): SOS-response repressor and protease LexA (EC 3.4.21.88); sulA (Shewana3_3990): Cell division inhibitor sulA.
- recN. Sites: TACTGTATATAAATTCAGTA at -72 (score 5.9); TACTGTTTATCAATACAGTG at -50 (score 5.6). Genes: recN (Shewana3_1104): DNA repair protein RecN.
- topB. Site: CACTGTAATTATATCCAGTG at -32 (score 5.4). Genes: topB (Shewana3_1486): DNA topoisomerase III (EC 5.99.1.2).
- dinG-SO1818-SO1817. Site: CACTGTTATTATGTACAGCA at -43 (score 5.4). Genes: dinG (Shewana3_2630): ATP-dependent helicase DinG/Rad3; SO1818 (Shewana3_2631): protein of unknown function DUF81; SO1817 (Shewana3_2632): Primosomal replication protein N prime-like protein.
- yebG-yebR. Site: TACTGTATATAAAAACAGTG at -31 (score 6). Genes: yebG (Shewana3_1775): SOS regulon DNA damage-inducible protein; yebR (Shewana3_1776): COG1956, GAF domain-containing protein.
- dinB. Site: TACTGTTTTTATATACAGTA at -44 (score 6.1). Genes: dinB (Shewana3_0949): DNA polymerase IV (EC 2.7.7.7).
- recG. Site: ATATGTATAAATTCACAGTG at -21 (score 4.3). Genes: recG (Shewana3_0348): ATP-dependent DNA helicase RecG (EC 3.6.1.-).
- umuD-umuC. Site: TACTGTATTTACATACAGTA at 14 (score 6). Genes: umuD (Shewana3_1833): DNA polymerase V, subunit UmuD; umuC (Shewana3_1832): DNA polymerase V, subunit UmuC.
- umuD-umuC. Site: TACTGTATTAATGTACAGTA at -23 (score 5.9). Genes: umuD (Shewana3_4173): DNA polymerase V, subunit UmuD; umuC (Shewana3_4172): DNA polymerase V, subunit UmuC.
